Atenolol (JP19/USP/INN)
KEGG drug D00235
Also called: Tenormin (TN)

Properties
* Formula: C14H22N2O3
* Exact mass: 266.1630
* Mol weight: 266.34

Efficacy
* Antiarrhythmic, Antihypertensive, Vasodilator, beta1-Adrenergic receptor antagonist

Diseases
* Hypertension
* Angina pectoris due to coronary atherosclerosis
* Acute Myocardial Infarction

Targets
* ADRB1

Pathways of the targets
* Neuroactive ligand-receptor interaction (hsa04080)
* Adrenergic signaling in cardiomyocytes (hsa04261)

Metabolism
* Enzyme: CYP2D6

Class
* Cardiovascular agent
* DG01466  Adrenergic receptor antagonist
* DG01464  beta-Adrenergic receptor antagonist (Beta blocker)
* DG01461  beta1-Adrenergic receptor antagonist
* DG01653  Antiarrhythmics
* DG01806  Class II antiarrhythmic agent
* DG03231  Antihypertensive
* Metabolizing enzyme substrate
* DG01644  CYP2D6 substrate

Products
* ATENOLOL (A-S Medication Solutions), ATENOLOL (A-S Medication Solutions), ATENOLOL (A-S Medication Solutions), ATENOLOL (A-S Medication Solutions), ATENOLOL (A-S Medication Solutions), ATENOLOL (A-S Medication Solutions), ATENOLOL (A-S Medication Solutions), ATENOLOL (A-S Medication Solutions), ATENOLOL (A-S Medication Solutions), ATENOLOL (A-S Medication Solutions), ATENOLOL (A-S Medication Solutions), ATENOLOL (A-S Medication Solutions), ATENOLOL (A-S Medication Solutions), ATENOLOL (A-S Medication Solutions), ATENOLOL (ASCLEMED USA), ATENOLOL (American Health Packaging), ATENOLOL (Aphena Pharma Solutions - Tennessee), ATENOLOL (Aphena Pharma Solutions - Tennessee), ATENOLOL (Aphena Pharma Solutions - Tennessee), ATENOLOL (Aphena Pharma Solutions - Tennessee), ATENOLOL (Aurobindo Pharma Limited), ATENOLOL (Bryant Ranch Prepack), ATENOLOL (Bryant Ranch Prepack), ATENOLOL (Bryant Ranch Prepack), ATENOLOL (Bryant Ranch Prepack), ATENOLOL (Bryant Ranch Prepack), ATENOLOL (Bryant Ranch Prepack), ATENOLOL (Bryant Ranch Prepack), ATENOLOL (Bryant Ranch Prepack), ATENOLOL (Bryant Ranch Prepack), ATENOLOL (Bryant Ranch Prepack), ATENOLOL (Bryant Ranch Prepack), ATENOLOL (Bryant Ranch Prepack), ATENOLOL (Bryant Ranch Prepack), ATENOLOL (Cardinal Health 107), ATENOLOL (Cardinal Health 107), ATENOLOL (Coupler LLC), ATENOLOL (Coupler LLC), ATENOLOL (Coupler LLC), ATENOLOL (Direct_Rx), ATENOLOL (Golden State Medical Supply), ATENOLOL (Ipca Laboratories Limited), ATENOLOL (Major Pharmaceuticals), ATENOLOL (Mylan Institutional), ATENOLOL (Mylan Pharmaceuticals), ATENOLOL (NCS HealthCare of KY), ATENOLOL (Northwind Health Company), ATENOLOL (Northwind Health Company), ATENOLOL (Northwind Health Company), ATENOLOL (Northwind Health Company), ATENOLOL (Northwind Health Company), ATENOLOL (Northwind Health Company), ATENOLOL (NuCare Pharmaceuticals), ATENOLOL (NuCare Pharmaceuticals), ATENOLOL (NuCare Pharmaceuticals), ATENOLOL (NuCare Pharmaceuticals), ATENOLOL (NuCare Pharmaceuticals), ATENOLOL (NuCare Pharmaceuticals), ATENOLOL (NuCare Pharmaceuticals), ATENOLOL (NuCare Pharmaceuticals), ATENOLOL (NuCare Pharmaceuticals), ATENOLOL (NuCare Pharmaceuticals), ATENOLOL (NuCare Pharmaceuticals), ATENOLOL (PD-Rx Pharmaceuticals), ATENOLOL (PD-Rx Pharmaceuticals), ATENOLOL (PD-Rx Pharmaceuticals), ATENOLOL (PD-Rx Pharmaceuticals), ATENOLOL (Preferred Pharmaceuticals), ATENOLOL (Preferred Pharmaceuticals), ATENOLOL (Preferred Pharmaceuticals), ATENOLOL (Preferred Pharmaceuticals), ATENOLOL (Preferred Pharmaceuticals), ATENOLOL (Preferred Pharmaceuticals), ATENOLOL (Preferred Pharmaceuticals), ATENOLOL (Proficient Rx LP), ATENOLOL (Proficient Rx LP), ATENOLOL (Proficient Rx LP), ATENOLOL (Proficient Rx LP), ATENOLOL (Proficient Rx LP), ATENOLOL (QPharma), ATENOLOL (QPharma), ATENOLOL (QPharma), ATENOLOL (Quality Care Products), ATENOLOL (REMEDYREPACK), ATENOLOL (REMEDYREPACK), ATENOLOL (REMEDYREPACK), ATENOLOL (REMEDYREPACK), ATENOLOL (Rising Pharma Holdings), ATENOLOL (Safecor Health), ATENOLOL (St Mary's Medical Park Pharmacy), ATENOLOL (St. Mary's Medical Park Pharmacy), ATENOLOL (St. Mary's Medical Park Pharmacy), ATENOLOL (St. Mary's Medical Park Pharmacy), ATENOLOL (Teva Pharmaceuticals USA), ATENOLOL (Unichem Pharmaceuticals (USA)), ATENOLOL (Zydus Lifesciences Limited), ATENOLOL (Zydus Pharmaceuticals USA), ATENOLOL (direct rx), ATENOLOL (direct rx)

Classification
* Anatomical Therapeutic Chemical (ATC) classification > C CARDIOVASCULAR SYSTEM > C07 BETA BLOCKING AGENTS > C07A BETA BLOCKING AGENTS > C07AB Beta blocking agents, selective > C07AB03 Atenolol
* USP drug classification > Cardiovascular Agents > Beta-adrenergic Blocking Agents > Beta-1 Selective > Atenolol
* Therapeutic category of drugs in Japan > 2  Agents affecting individual organs > 21  Cardiovascular agents > 212  Antiarrhythmic agents > 2123  Beta blockers
* Drug groups > Cardiovascular agent > DG01466  Adrenergic receptor antagonist > DG01464  beta-Adrenergic receptor antagonist (Beta blocker) > DG01461  beta1-Adrenergic receptor antagonist
* Drug groups > Cardiovascular agent > DG01653  Antiarrhythmics > DG01806  Class II antiarrhythmic agent
* Drug groups > Cardiovascular agent > DG03231  Antihypertensive
* Drug groups > Metabolizing enzyme substrate > DG01644  CYP2D6 substrate
* Target-based classification of drugs > G Protein-coupled receptors > Rhodopsin family > Adrenaline > ADRB1
* Drugs listed in the Japanese Pharmacopoeia > Chemicals
* Drug metabolizing enzymes and transporters [br08309.html] > Drug metabolizing enzymes

Comment
* Propranolol derivative
* Therapeutic category: 2123
* ATC code: C07AB03
* Product: D00235<JP/US>
* Product (mixture): D10592<US>

Cross-references
* CAS: 29122-68-7
* PubChem: 7847302
* ChEBI: 2904
* LigandBox: D00235
* J-GLOBAL: J3.170D
